RP9: innate immunity interactions
Curated in InnateDB. Organism: Homo sapiens.

- APP physically associates with RP9 (physical association). protein array, PMID 21832049